Enrichment of FLVCR2 in the cerebral vasculature and its involvement in choline uptake
Rocker-Switch Mechanism
of Choline Transmembrane Transport
in FLVCR2: Dynamic Latch Residues and Cooperative Regulation of Transmembrane
Helices. Xiaoyu Zhao, et al. JACS Au. 2025 Sep 25;5(10). PMC12569663, F1

Enrichment of FLVCR2 in the cerebral vasculature and its involvement in choline uptake. Choline enters the cell via the transporters FLVCR2, subsequently participating in the Kennedy pathway for the biosynthesis of phospholipid phosphatidylcholine (PC) and serving as a precursor for mitochondrial betaine. The lipid tail of PC undergoes deacylation to generate lysophosphatidylcholine, which then dynamically regulates membrane lipid composition via the Lands cycle
